Curated chemical-gene interactions, Comparative Toxicogenomics Database
Organism: Perca flavescens

The compound results in decreased expression of mRNA:
- ABCC2, ACAD11, ADRM1, AHR2, ALYREF, AP3D1, AR, AR-ALPHA, ARG1, ARG2, ASF1A, ATP1A2, ATP5MF, C1QL2, CD59, CDC5L, CDH23, CDKL5, CDON, CHIT1, CIRBP, CLDND, COG7, COX2, COX4I1, CSRP2, DAPL1, DDX18, DLC1, ECI1, EEF2, EI2BG, EIF3B, F9, FADSD6, FBXL5, FKTN, FMO, FTH1, GADD45A, GADD45B, GADD45G, GLMP, GRP78, GRP94, GSTA3, GSTZ1, HAMP, HMGB1, HMOX1, HPD, HSPE1, HYPK, IDH2, IDH3A, IGFBP1A, IGFBP7, IGL, IMPDH2, ITIH3A.1, JUN, KEAP1A, KMO, LONP2, MAPK13, MATR3L1.2, MEPD, MGST1, MORC3, MUL1, MVB12B, ND5, NDUFA9, NDUFB7, NDUFC2, NPR2, ONECUT1, PA2G4, PABPC1B, PCK2, PCSK5B, PLAK, PLD3, PMPCB, PPARA, PSMC5, PSMD14, RBM25, RIOK1, RPL10A, RPL18, RPL22, RPL23A, RPL32, RPL34, RPS10, RPS17, RPS5, RS13, RS15, SAA, SERPINC1, SF3B1, SGK1, SMARCA2, SNRNP48, SOD1, SPTAN1, SQSTM1, SRSF11, SRSF4, SULT1C1, SYRC, TFB2M, TFCP2L1, TFR1A, TFR2, TGFB3, TMEM114, TXN, VWA5A, ZC3H11A, ZDHHC4 (PMID 24084258)

The compound results in increased expression of mRNA:
- ACADL, ACADM, AGPAT3, AGXT, ALDH2, ALDH4A1, AOC1, AP2M1A, APOA1, ATP1B1, ATP5F1A, ATP5F1C, BHMT, C8A, C9, CALR, CAT, CCNG1, CCNI, CDH1, CFH, CHT10, CLDN7A, CLIC5B, CTH, CYP1A1, CYP4V2, DARS1, DMBT1, DPP3, DPYS, DSC2L, EEF1G, EF-1A, EIF3B, EIF3D, EIF4A1, ENPP4, ESD, ESR2, F10, F2, F5, FABP1, FBP1, FETUB, FGB, FMO1, FN1, GBE1, GCAT, GJA13.1, GRHPR, HADH, HDLBP, HDLBPA, HOGA1, HSD17B10, HSP90B1, ITIH2, K2C8, MPCP2, MST1, NOP53, OXCT1A, PAH, PDIA3, PEPCK1, PLG, PMT, PPIL4, PRPF31, QDPRA, RHBDF1, RPL10, RPL17, RPL18A, RPL23, RPL3, RPL5, RPL8, RPLP1, RPN1, RPS12, RPS8A, RS3A, RSSA, SCD, SCP2, SDR16C5, SELENOP, SERP1, SERPIND1, SHBG, SID4, SLC25A34, SLC25A5, SLC27A6, SMOC1, SSRA, ST13, STT3A, SUCLG1, TALDO, TAT, TCPG, TF, UGPA, UOX, VTNB (PMID 24084258)
- MGST3 (PMID 24915613)

The compound results in decreased activity of protein:
- CAT (PMID 24915613)

Compound: Nickel (MeSH D009532)
